O-ureido-D-serine cyclo-ligase
Rhea reaction RHEA:36711

Enzyme classification: EC 6.3.3.5, O-ureido-D-serine cyclo-ligase
Equation: O-ureido-D-serine + ATP + H2O + H(+) = D-cycloserine + NH4(+) + ADP + CO2 + phosphate
Participants:
- O-ureido-D-serine [O-ureido-D-serine zwitterion]: CHEBI:74158; formula C4H9N3O4, charge 0; SMILES NC(=O)NOC[C@@H]([NH3+])C(=O)[O-]
- ATP [ATP(4−)]: CHEBI:30616; formula C10H12N5O13P3, charge -4; SMILES Nc1ncnc2c1ncn2[C@@H]1O[C@H](COP(=O)([O-])OP(=O)([O-])OP(=O)([O-])[O-])[C@@H](O)[C@H]1O
- H2O [water]: CHEBI:15377; formula H2O, charge 0; SMILES O
- H(+) [hydron]: CHEBI:15378; formula H, charge 1; SMILES [H+]
- D-cycloserine [D-cycloserine(1+)]: CHEBI:75929; formula C3H7N2O2, charge 1; SMILES [NH3+][C@@H]1CONC1=O
- NH4(+) [ammonium]: CHEBI:28938; formula H4N, charge 1; SMILES [NH4+]
- ADP [ADP(3−)]: CHEBI:456216; formula C10H12N5O10P2, charge -3; SMILES Nc1ncnc2c1ncn2[C@@H]1O[C@H](COP(=O)([O-])OP(=O)([O-])[O-])[C@@H](O)[C@H]1O
- CO2 [carbon dioxide]: CHEBI:16526; formula CO2, charge 0; SMILES O=C=O
- phosphate [hydrogenphosphate]: CHEBI:43474; formula HO4P, charge -2; SMILES O=P([O-])([O-])O
Reaction SMILES (left to right): NC(=O)NOC[C@@H]([NH3+])C(=O)[O-].NC1=NC=NC2=C1N=CN2[C@@H]1O[C@H](COP(=O)([O-])OP(=O)([O-])OP(=O)([O-])[O-])[C@@H](O)[C@H]1O.[H]O[H].[H+]>>[H][C@@]1([NH3+])CONC1=O.[H][N+]([H])([H])[H].NC1=NC=NC2=C1N=CN2[C@@H]1O[C@H](COP(=O)([O-])OP(=O)([O-])[O-])[C@@H](O)[C@H]1O.O=C=O.O=P([O-])([O-])O
Status: approved, chemically balanced.
Cross-references: MetaCyc RXN-14460; KEGG R10470

Enzymes curated in Swiss-Prot (1 proteins, 1 organisms):
- Streptomyces lavendulae: dcsG, Cycloserine biosynthesis protein DcsG (D2Z030; experimental; PMID:23529730)

Literature: PMID:20086163, PMID:23529730
